# Thr_leader regulon

Organism: Vibrio harveyi ATCC BAA-1116
Source: RegPrecise 3
Regulator type: RNA regulatory element
Size: 3 genes in 1 operons
Method: comparative genomics reconstruction; positions are relative to the first gene's start codon

Regulated operons:
Operon thrA-thrB-thrC
  Element: CCAAGTAGTAATGAC... at -172 (score 61.1)
  thrA (VIBHAR_00939): Aspartokinase (EC 2.7.2.4) / Homoserine dehydrogenase (EC 1.1.1.3)
  thrB (VIBHAR_00940): Homoserine kinase (EC 2.7.1.39)
  thrC (VIBHAR_00941): Threonine synthase (EC 4.2.3.1)

Biological process: Threonine biosynthesis
Regulator family: RF00506
Regulog: Thr_leader - Vibrionales
